# GutR regulon

Organism: Lactobacillus salivarius subsp. salivarius UCC118
Source: RegPrecise 3
Regulator type: Transcription factor
Regulation mode: activator
Size: 6 genes in 1 operons
Method: comparative genomics reconstruction; positions are relative to the first gene's start codon

Regulated operons:
Operon gutF-gutR-gutM-gutC-gutB-gutA
  Site: TTTTCT-(8)-AGAAAT at -98 (score 7.5)
  gutF (LSL_1894): Sorbitol-6-phosphate 2-dehydrogenase (EC 1.1.1.140)
  gutR (LSL_1893): Sorbitol utilization transcriptional regulator GutR, BglG family
  gutM (LSL_1892): Glucitol operon activator protein
  gutC (LSL_1891): Sorbitol-specific PTS, EIIC component (EC 2.7.1.69)
  gutB (LSL_1890): Sorbitol-specific PTS, EIIB component (EC 2.7.1.69)
  gutA (LSL_1889): Sorbitol-specific PTS, EIIA component (EC 2.7.1.69)

Biological process: Sorbitol utilization
Effector: HPr, phosphocarrier protein; GutB, sorbitol-specific PTS EIIB component
Regulator family: BglG
Regulator locus tag: LSL_1893
Regulog: GutR - Lactobacillaceae
